zaurategrast
Type: synthetic organic

Targets:
integrin α4β1 [ITGA4|ITGB1] (inhibitor, inhibition; human; PMID 23472197)
integrin α4β7 [ITGA4|ITGB7] (inhibitor, inhibition; human; PMID 23472197)
integrin, alpha 4 subunit (antigen CD49D, alpha 4 subunit of VLA-4 receptor) [ITGA4] (inhibitor, inhibition; human; PMID 23472197)